EC 1.14.13.204: long-chain acyl-CoA omega-monooxygenase (BRENDA)
Class: Oxidoreductases > Acting on paired donors, with incorporation or reduction of molecular oxygen > With NADH or NADPH as one donor, and incorporation of one atom of oxygen into the other donor
transferred to EC 1.14.14.129